Target: FBXL4
Organism: Homo sapiens
Identifier: Q9UKA2
Protein name: F-box/LRR-repeat protein 4

Regulation collected from pathway and interaction resources:
FOXP3 (Forkhead box protein P3) regulates transcription of FBXL4 [HTRIdb; PMID 20554955]
Binding partners, no direction known: SKP1 [HINT, HPRD; PMID 10531037, 33961781]

Intercellular roles and location: intracellular